# vildagliptin
Type: chemical
Organism: Homo sapiens
Identifier: CHEBI:135285

Targets:
1. vildagliptin (chemical) down-regulates the activity of DPP4 by chemical inhibition. PMID 19149538